PLA2G1B (Homo sapiens): relations recorded in Recon X
These relations were computed from reaction records, so a cited paper may support only one of the underlying steps.

PLA2G1B catalyses a step that follows the step catalysed by ABCB4 [PMID 7912658, 8300559, 9188469, 9272153, 9886417, 10455175 and 4 more].
PLA2G1B catalyses a step that precedes the step catalysed by SLC27A4 [PMID 9, 2009, 8300559, 9188469, 9272153, 9886417 and 7 more].
PLA2G1B controls consumption of 1,2-diacyl-sn-glycero-3-phosphocholine(1+) [PMID 6352085, 8300559, 9188469, 9272153, 9886417, 10455175 and 3 more].
PLA2G1B controls production of lysophosphatidylcholine [PMID 8300559, 9188469, 9272153, 9886417, 10455175, 10681567 and 2 more].